DCUN1D4 (DCN1, defective in cullin neddylation 1, domain containing 4 (S. cerevisiae))
Signalling relations curated in SPIKE. Organism: Homo sapiens.

Upstream: MYC activates (+) DCUN1D4 by transcription regulation. MYC putative target genes [Zeller 2006, PMID 17093053]